Spermidine biosynthesis in Oceanobacillus iheyensis (strain DSM 14371 / CIP 107618 / JCM 11309 / KCTC 3954 / HTE831)

Class: Amine and polyamine biosynthesis

Sub-pathway: spermidine from putrescine
Step 1 of 1: Polyamine aminopropyltransferase, gene speE (OB0943), UniProt Q8CV14, EC 2.5.1.16
  S-adenosyl 3-(methylsulfanyl)propylamine + putrescine = S-methyl-5'-thioadenosine + spermidine + H(+) [RHEA:12721]
  Location: Cell membrane; Multi-pass membrane protein
  Function: Catalyzes the irreversible transfer of a propylamine group from the amino donor S-adenosylmethioninamine (decarboxy-AdoMet) to putrescine (1,4-diaminobutane) to yield spermidine.
  Evidence for the pathway: by sequence model
